Defective SLC22A18 causes lung cancer (LNCR) and embryonal rhabdomyosarcoma 1 (RMSE1)

Organism: Homo sapiens
Source: Reactome R-HSA-5619066

Part of: SLC transporter disorders

The human gene SLC22A18 (aka TSSC5) encodes organic cation transporter-like protein 2 (ORCTL2). It is expressed at high levels in kidney, liver and colon and at lower levels in heart, brain and lung. ORCTL2 can transport organic cations such as chloroquine and quinidine with the antiport of protons.
The human chromosome region 11p15.5 is linked with Beckwith-Wiedemann syndrome (associated with susceptibility to Wilms' tumor, rhabdomyosarcoma and hepatoblastoma). SLC22A18 is located in this region (Cooper et al. 1998, Lee et al. 1998). Mutations and/or reduced expression of SLC22A18 have been found in certain tumors such as lung cancer (LNCR; MIM:211980) (Lee et al. 1998) and embryonal rhabdomyosarcoma 1 (RMSE1; MIM:268210) (Schwienbacher et al. 1998). How SLC22A18 might be involved in growth regulation is poorly understood. There is speculation that it may be involved in resistance to chemotherapy drugs and/or in the export of genotoxic substances whose retention may increase the risk of tumor formation.
Evidence (PubMed): 9751628, 9570947, 9520460

Steps:

Reaction 1: Defective SLC22A18 does not exchange extracellular organic cations for cytosolic H+
The human gene SLC22A18 (aka TSSC5) encodes organic cation transporter-like protein 2 (ORCTL2). It is expressed at high levels in kidney, liver and colon and at lower levels in heart, brain and lung. ORCTL2 can transport organic cations such as chloroquine and quinidine with the antiport of protons.
Mutations and/or reduced expression of SLC22A18 have been found in certain tumors such as lung cancer (LNCR; MIM:211980) (Lee et al. 1998) and embryonal rhabdomyosarcoma 1 (RMSE1; MIM:268210) (Schwienbacher et al. 1998). How SLC22A18 might be involved in growth regulation is poorly understood. There is speculation that it may be involved in resistance to chemotherapy drugs and/or in the export of genotoxic substances whose retention may increase the risk of tumor formation. A mutation implicated in LNCR is S233F (Lee et al. 1998). A mutation implicated in RMSE1 is R286H (Schwienbacher et al. 1998; paper incorrectly deciphered it to be a C to R change).
Failed reaction: it does not take place, and no products form. Normal inputs: SLC22A18 substrates [extracellular region] + H+ [cytosol]
Defective catalyst: SLC22A18 mutants [plasma membrane], lacking its normal xenobiotic transmembrane transporter activity
Where:
  SLC22A18 substrates = any of CQ, quinidine
  CQ = chloroquine [Guide to Pharmacology:5535]
  quinidine = quinidine [Guide to Pharmacology:2342]
  SLC22A18 mutants = any of SLC22A18 R286H (SLC67A1), SLC22A18 S233F (SLC67A1)
Evidence (PubMed): 9751628, 9520460

Members (1): SLC67A1